Reaction: H2O + NADP+ + meso-2,6-Diaminoheptanedioate <-> H+ + NADPH + NH3 + L-2-Amino-6-oxoheptanedioate (SABIO-RK)